One subsystem of Nogales2020 - Genome-scale metabolic network of Pseudomonas putida (iJN1462) (BioModels BIOMD0000001093), a genome-scale metabolic model of Pseudomonas putida: 13 reactions and 14 genes.
The model assigns no subsystems; reactions are grouped by the KEGG pathway of their KEGG reaction, so a group may be only a fragment of its pathway.

reaction | equation | compartment | EC | gene rule | PMID
Dehydrogluconokinase | 2-Dehydro-D-gluconate + ATP + 2 H+ => 6-Phospho-2-dehydro-D-gluconate + ADP | cytosol | 2.7.1.13 | kguK | -
Phosphogluconate 2 dehydrogenase | 6-Phospho-2-dehydro-D-gluconate + NADPH <=> 6-Phospho-D-gluconate + 2 H+ + NADP+ | cytosol | 1.1.1.43 | ptxD | -
6-phosphogluconate dehydratase | 6-Phospho-D-gluconate => 2-Dehydro-3-deoxy-D-gluconate 6-phosphate + H2O | cytosol | 4.2.1.12 | edd | -
2-dehydro-3-deoxy-phosphogluconate aldolase | 2-Dehydro-3-deoxy-D-gluconate 6-phosphate => Glyceraldehyde 3-phosphate + Pyruvate | cytosol | 4.1.2.14, 4.1.2.55 | eda | -
Transaldolase | Glyceraldehyde 3-phosphate + Sedoheptulose 7-phosphate <=> D-Erythrose 4-phosphate + D-Fructose 6-phosphate | cytosol | 2.2.1.2 | tal | -
Transketolase | D-Erythrose 4-phosphate + D-Xylulose 5-phosphate <=> D-Fructose 6-phosphate + Glyceraldehyde 3-phosphate | cytosol | 2.2.1.1 | tktA | -
Phosphogluconate dehydrogenase | 6-Phospho-D-gluconate + NADP+ => CO2 + NADPH + D-Ribulose 5-phosphate | cytosol | 1.1.1.44, 1.1.1.351 | gntZ | -
Ribulose 5-phosphate 3-epimerase | D-Ribulose 5-phosphate <=> D-Xylulose 5-phosphate | cytosol | 5.1.3.1 | rpe | -
Beta-D-Glucose-6-phosphate NADP+ 1-oxoreductase | Beta D glucose 6 phosphate + NADP+ => 6-phospho-D-glucono-1,5-lactone + H+ + NADPH | cytosol | 1.1.1.363, 1.1.1.49 | zwfA or zwf or zwfB | -
6-phosphogluconolactonase | 6-phospho-D-glucono-1,5-lactone + H2O => 6-Phospho-D-gluconate + H+ | cytosol | 3.1.1.31 | pgl | -
Gluconokinase | ATP + D-Gluconate => 6-Phospho-D-gluconate + ADP + H+ | cytosol | 2.7.1.12 | gnuK | -
Ribose-1,5-bisphosphokinase | ATP + D-Ribose 1,5-bisphosphate => ADP + 5-Phospho-alpha-D-ribose 1-diphosphate | cytosol | 2.7.4.23 | phnN | -
2-dehydro-3-deoxygluconokinase | 2-Dehydro-3-deoxy-D-gluconate + ATP => 2-Dehydro-3-deoxy-D-gluconate 6-phosphate + ADP + H+ | cytosol | 2.7.1.45, 2.7.1.178 | kguK | -

Subsystem: Pentose phosphate pathway